Reaction: H(+) (MNXM1) [side 1] + ADP (MNXM40333) [side 1] + (R)-acetoin (MNXM664) [side 2] + phosphate (MNXM9) [side 1] = ATP (MNXM3) [side 1] + (R)-acetoin (MNXM664) [side 1] + H2O (WATER) [side 1]
Mass and charge balanced. Transport between compartments.
Compounds:
- H(+) (MNXM1; mnx:PROTON), H, charge 1, SMILES [H+]
- ADP (MNXM40333; chebi:456216), C10H12N5O10P2, charge -3, SMILES NC1=NC=NC2=C1N=CN2[C@@H]1O[C@H](COP(=O)([O-])OP(=O)([O-])[O-])[C@@H](O)[C@H]1O
- (R)-acetoin (MNXM664; chebi:15686), C4H8O2, charge 0, SMILES CC(=O)[C@@H](C)O
- phosphate (MNXM9; chebi:43474), HO4P, charge -2, SMILES [H]OP(=O)([O-])[O-]
- ATP (MNXM3; chebi:30616), C10H12N5O13P3, charge -4, SMILES NC1=NC=NC2=C1N=CN2[C@@H]1O[C@H](COP(=O)([O-])OP(=O)([O-])OP(=O)([O-])[O-])[C@@H](O)[C@H]1O
- H2O (WATER; mnx:WATER), H2O, charge 0, SMILES [H]O[H]

The same reaction in each source database:
- BiGG: ADP C10H12N5O10P2 [cytosol] + H+ [cytosol] + Phosphate [cytosol] + R  Acetoin C4H8O2 [extracellular] = ATP C10H12N5O13P3 [cytosol] + H2O H2O [cytosol] + R  Acetoin C4H8O2 [cytosol]

Names: Acetoin efflux via ABC system

Source identifiers: BiGG ACTNabc1
MetaNetX MNXR95425
